1-tetradecanoyl-sn-glycerol 3-phosphate (cpd15331) in ModelSEED biochemistry

formula C17H33O7P, charge -2, mass 381.0; SMILES CCCCCCCCCCCCCC(=O)OC[C@@H](O)COP(=O)([O-])[O-]; InChIKey FAZBDRGXCKPVJU-MRXNPFEDSA-L

Synonyms: (2R)-2-hydroxy-3-(tetradecanoyloxy)propyl phosphate; 1-myristoyl-sn-glycerol 3-phosphate; 1-myristoylglycerol 3-phosphate; LPA(14:0/0:0)

MetaCyc CPD-18379, CPD0-2254; ChEBI 72683; BiGG 1tdecg3p

Formed in:
- Glycerol-3-phosphate + Myristoyl-ACP <=> ACP + 1-tetradecanoyl-sn-glycerol 3-phosphate (rxn08547, EC 2.3.1.15)
- H2O + 1,2-ditetradecanoyl-sn-glycerol 3-phosphate <=> 2 H+ + Myristic acid + 1-tetradecanoyl-sn-glycerol 3-phosphate (rxn09145, EC 3.1.1.4)
- Glycerol-3-phosphate + Myristoyl-CoA <=> CoA + 1-tetradecanoyl-sn-glycerol 3-phosphate (rxn10203, EC 2.3.1.15)
- Glycerol-3-phosphate + Myristoyl-ACPs <=> ACP + 1-tetradecanoyl-sn-glycerol 3-phosphate (rxn40554, EC 2.3.1.15)
- H2O + 1-14:0-2-lysophosphatidylcholine => H+ + Choline + 1-tetradecanoyl-sn-glycerol 3-phosphate (rxn50918)
Consumed in:
- H+ + Myristoyl-ACP + 1-tetradecanoyl-sn-glycerol 3-phosphate <=> ACP + 1,2-ditetradecanoyl-sn-glycerol 3-phosphate (rxn08084, EC 2.3.1.51)
- H2O + 1-tetradecanoyl-sn-glycerol 3-phosphate => H+ + Glycerol-3-phosphate + Myristic acid (rxn08797, EC 3.1.1.5)
- H+ + Myristoyl-CoA + 1-tetradecanoyl-sn-glycerol 3-phosphate <=> CoA + 1,2-ditetradecanoyl-sn-glycerol 3-phosphate (rxn10212, EC 2.3.1.51)
- 1-tetradecanoyl-sn-glycerol 3-phosphate + Palmitoleoyl-ACPs <=> ACP + 1-myristoyl-2-palmitoleoyl phosphatidate (rxn42092)
- 1-tetradecanoyl-sn-glycerol 3-phosphate + Myristoyl-ACPs <=> ACP + dimyristoyl phosphatidate (rxn44571)
- 1-tetradecanoyl-sn-glycerol 3-phosphate + 16:1-delta9-CoA <=> CoA + 1-myristoyl-2-palmitoleoyl phosphatidate (rxn45173)
- H2O + 1-tetradecanoyl-sn-glycerol 3-phosphate => Phosphate + 1-monomyristin (rxn46471)
- Myristoyl-CoA + 1-tetradecanoyl-sn-glycerol 3-phosphate <=> CoA + dimyristoyl phosphatidate (rxn46847)
- Oleoyl-CoA + 1-tetradecanoyl-sn-glycerol 3-phosphate <=> CoA + 1-tetradecanoyl-2-(9Z)-octadecenoyl-sn-glycero-3-phosphate (rxn50627)